Organism: Bordetella pertussis (strain Tohama I / ATCC BAA-589 / NCTC 13251)

Sub-pathway: glycine from L-serine
Step 1 of 1: Serine hydroxymethyltransferase, gene glyA (BP2952), UniProt Q7VUW7, EC 2.1.2.1
  (6R)-5,10-methylene-5,6,7,8-tetrahydrofolate + glycine + H2O = (6S)-5,6,7,8-tetrahydrofolate + L-serine [RHEA:15481]
  Cofactors: pyridoxal 5'-phosphate
  Location: Cytoplasm
  Evidence for the pathway: by sequence model

Pathway: glycine biosynthesis (amino-acid biosynthesis) in Bordetella pertussis (strain Tohama I / ATCC BAA-589 / NCTC 13251).
